alkyl sulfatase
Rhea reaction RHEA:65716

Enzyme classification: EC 1.14.11.77, alkyl sulfatase
Equation: a primary linear alkyl sulfate ester + 2-oxoglutarate + O2 = an aldehyde + sulfate + succinate + CO2 + H(+)
Participants:
- a primary linear alkyl sulfate ester [primary linear alkyl sulfate ester(1−)]: CHEBI:157685; formula CH2O4SR, charge -1; SMILES *COS(=O)(=O)[O-]
- 2-oxoglutarate [2-oxoglutarate(2−)]: CHEBI:16810; formula C5H4O5, charge -2; SMILES O=C([O-])CCC(=O)C(=O)[O-]
- O2 [dioxygen]: CHEBI:15379; formula O2, charge 0; SMILES O=O
- an aldehyde [aldehyde]: CHEBI:17478; formula CHOR, charge 0; SMILES *C=O
- sulfate: CHEBI:16189; formula O4S, charge -2; SMILES O=S(=O)([O-])[O-]
- succinate [succinate(2−)]: CHEBI:30031; formula C4H4O4, charge -2; SMILES O=C([O-])CCC(=O)[O-]
- CO2 [carbon dioxide]: CHEBI:16526; formula CO2, charge 0; SMILES O=C=O
- H(+) [hydron]: CHEBI:15378; formula H, charge 1; SMILES [H+]
Reaction SMILES (left to right): *COS(=O)(=O)[O-].O=C([O-])CCC(=O)C(=O)[O-].O=O>>*C([H])=O.O=S(=O)([O-])[O-].O=C([O-])CCC(=O)[O-].O=C=O.[H+]
Status: approved, chemically balanced.
Cross-references: MetaCyc RXN-17674; KEGG R12778
General form of 9 reaction(s):
- 2-ethylhexyl sulfate + 2-oxoglutarate + O2 = 2-ethylhexanal + sulfate + succinate + CO2 + H(+) (RHEA:47620)
- butyl sulfate + 2-oxoglutarate + O2 = butanal + sulfate + succinate + CO2 + H(+) (RHEA:65720)
- pentyl sulfate + 2-oxoglutarate + O2 = pentanal + sulfate + succinate + CO2 + H(+) (RHEA:65724)
- hexyl sulfate + 2-oxoglutarate + O2 = hexanal + sulfate + succinate + CO2 + H(+) (RHEA:65728)
- heptyl sulfate + 2-oxoglutarate + O2 = heptanal + sulfate + succinate + CO2 + H(+) (RHEA:65732)
- octyl sulfate + 2-oxoglutarate + O2 = octanal + sulfate + succinate + CO2 + H(+) (RHEA:65736)
- nonyl sufate + 2-oxoglutarate + O2 = nonanal + sulfate + succinate + CO2 + H(+) (RHEA:65740)
- decyl sulfate + 2-oxoglutarate + O2 = decanal + sulfate + succinate + CO2 + H(+) (RHEA:65744)
- dodecyl sulfate + 2-oxoglutarate + O2 = dodecanal + sulfate + succinate + CO2 + H(+) (RHEA:65748)

Enzymes curated in Swiss-Prot (4 proteins, 4 organisms):
- Mycobacterium tuberculosis (strain ATCC 25618 / H37Rv): Rv3406, Alpha-ketoglutarate-dependent sulfate ester dioxygenase (P9WKZ1; experimental; PMID:23762287, PMID:25427196)
- Pseudomonas putida (Arthrobacter siderocapsulatus): atsK, Alpha-ketoglutarate-dependent sulfate ester dioxygenase (Q9WWU5; experimental; PMID:10913158)
- Mycobacterium bovis (strain ATCC BAA-935 / AF2122/97): BQ2027_MB3440, Alpha-ketoglutarate-dependent sulfate ester dioxygenase (P65076; by similarity)
- Mycobacterium tuberculosis (strain CDC 1551 / Oshkosh): MT3514, Alpha-ketoglutarate-dependent sulfate ester dioxygenase (P9WKZ0; by similarity)

Literature: PMID:25427196, PMID:10913158, PMID:23762287
